Fish Oils (part 2 of 2)
Rattus norvegicus, Comparative Toxicogenomics Database, MeSH D005395

- [Ethanol co-treated with Fish Oils] results in increased expression of PTGS2 protein (PMID 15016835)
- [Fish Oils co-treated with Ethanol] results in increased expression of PTPN6 mRNA (PMID 17347304)
- [Fish Oils co-treated with Ethanol] results in increased expression of RAB10 mRNA (PMID 17347304)
- [Fish Oils co-treated with Resveratrol] inhibits the reaction [Dietary Fats results in increased expression of RELA protein] (PMID 23551926)
- Fish Oils inhibits the reaction [Dietary Fats results in increased expression of RELA protein] (PMID 23551926)
- [Fish Oils co-treated with Ethanol] results in increased expression of RESP18 mRNA (PMID 17347304)
- [Fish Oils co-treated with Ethanol] results in increased expression of REV1 mRNA (PMID 17347304)
- [Fish Oils co-treated with Ethanol] results in increased expression of RNPEP mRNA (PMID 17347304)
- [Fish Oils co-treated with Ethanol] results in increased expression of RT1-EC2 mRNA (PMID 17347304)
- [Fish Oils co-treated with Ethanol] results in increased expression of RT1-N1 mRNA (PMID 17347304)
- [Fish Oils co-treated with Ethanol] results in increased expression of RT1-S3 mRNA (PMID 17347304)
- [Fish Oils co-treated with Ethanol] results in increased expression of S100A8 mRNA (PMID 17347304)
- [Fish Oils co-treated with Ethanol] results in increased expression of SCD1 mRNA (PMID 17347304)
- [Fish Oils co-treated with Ethanol] results in increased expression of SCD2 mRNA (PMID 17347304)
- [Fish Oils co-treated with Ethanol] results in increased expression of SCN9A mRNA (PMID 17347304)
- [Fish Oils co-treated with Ethanol] results in increased expression of SCP2 mRNA (PMID 17347304)
- [Fish Oils co-treated with Ozone] results in increased expression of SERPINE1 mRNA (PMID 33217375)
- [Fish Oils co-treated with Ethanol] results in increased expression of SLC39A1 mRNA (PMID 17347304)
- [Fish Oils co-treated with Ethanol] results in increased expression of SNAP23 mRNA (PMID 17347304)
- [Polychlorinated Biphenyls co-treated with Dichlorodiphenyl Dichloroethylene co-treated with Dichlorodiphenyldichloroethane co-treated with DDT co-treated with Chlordan co-treated with nonachlor] inhibits the reaction [Fish Oils results in increased expression of SOD1 mRNA] (PMID 28659405)
- [Fish Oils co-treated with Ethanol] results in increased expression of SQLE mRNA (PMID 17347304)
- [Fish Oils co-treated with Ethanol] results in increased expression of SRD5A1 mRNA (PMID 17347304)
- [Fish Oils co-treated with Chitosan] inhibits the reaction [Dietary Fats results in increased expression of SREBF1 mRNA] (PMID 28987369)
- Fish Oils inhibits the reaction [Dietary Fats results in increased expression of SREBF1 mRNA] (PMID 28987369)
- Ozone inhibits the reaction [Fish Oils results in increased expression of SREBF2 mRNA] (PMID 33217375)
- [Fish Oils co-treated with Ethanol] results in increased expression of SSTR1 mRNA (PMID 17347304)
- [Fish Oils co-treated with Ethanol] results in increased expression of STAT1 mRNA (PMID 17347304)
- [Fish Oils co-treated with Ethanol] results in increased expression of STK38 mRNA (PMID 17347304)
- [Fish Oils co-treated with Ethanol] results in increased expression of SULT1C2 mRNA (PMID 17347304)
- [Fish Oils co-treated with Ethanol] results in increased expression of SVIL mRNA (PMID 17347304)
- [Fish Oils co-treated with Ethanol] results in increased expression of TCP1 mRNA (PMID 17347304)
- Fish Oils inhibits the reaction [Carbon Tetrachloride results in increased expression of TGFB1 protein] (PMID 24144775)
- olmesartan inhibits the reaction [Fish Oils inhibits the reaction [Carbon Tetrachloride results in increased expression of TGFB1 protein]] (PMID 24144775)
- [Fish Oils co-treated with Ethanol] results in increased expression of TLE5 mRNA (PMID 17347304)
- [Fish Oils co-treated with Ethanol] results in increased expression of TMEM171 mRNA (PMID 17347304)
- Clofibrate inhibits the reaction [[Ethanol co-treated with Fish Oils] results in increased expression of TNF protein] (PMID 15016835)
- [Ethanol co-treated with Fish Oils] results in increased expression of TNF protein (PMID 15016835)
- [Fish Oils co-treated with Resveratrol] inhibits the reaction [Dietary Fats results in increased expression of TNF protein] (PMID 23551926)
- Fish Oils inhibits the reaction [Dietary Fats results in increased expression of TNF protein] (PMID 23551926)
- Fish Oils inhibits the reaction [Valproic Acid results in increased expression of TNF protein] (PMID 18455911)
- Fish Oils promotes the reaction [Ozone results in increased expression of and results in increased secretion of TNF protein] (PMID 29329427)
- Fish Oils inhibits the reaction [Valproic Acid results in decreased expression of TNFRSF11B protein] (PMID 18455911)
- Fish Oils inhibits the reaction [Valproic Acid results in increased expression of TNFSF11 protein] (PMID 18455911)
- Fish Oils inhibits the reaction [Formaldehyde results in increased expression of TP53 protein] (PMID 39142364)
- [Fish Oils co-treated with Ethanol] results in increased expression of UQCC2 mRNA (PMID 17347304)
- [Fish Oils co-treated with Ethanol] results in increased expression of VPS26A mRNA (PMID 17347304)
- [Fish Oils co-treated with Ethanol] results in increased expression of XRCC5 mRNA (PMID 17347304)

Effects on cell and tissue processes:
- Fish Oils inhibits the reaction [[Ozone affects amino acid biosynthetic process] which results in increased abundance of Amino Acids, Branched-Chain], in Serum (PMID 33217375)
- Fish Oils inhibits the reaction [Nitroprusside results in increased apoptotic process], in Hepatocytes (PMID 25964379)
- [Fish Oils co-treated with Risperidone] inhibits the reaction [Hydrogen Peroxide results in increased calcium-mediated signaling], in PC12 Cells (PMID 20574816)
- Fish Oils inhibits the reaction [Hydrogen Peroxide results in increased calcium-mediated signaling], in PC12 Cells (PMID 20574816)
- Fish Oils inhibits the reaction [Formaldehyde results in increased cell death], in Placenta, Trophoblasts (PMID 39142364)
- Fish Oils inhibits the reaction [Nitroprusside results in decreased cellular metabolic process], in Hepatocytes (PMID 25964379)
- Fish Oils inhibits the reaction [Methylmercury Compounds results in increased cellular response to DNA damage stimulus] (PMID 20970192)
- Chitosan promotes the reaction [Fish Oils inhibits the reaction [Dietary Fats results in increased cholesterol biosynthetic process]], in Liver (PMID 28987369)
- [Fish Oils co-treated with Chitosan] inhibits the reaction [Dietary Fats results in increased cholesterol biosynthetic process], in Plasma (PMID 28987369)
- Fish Oils inhibits the reaction [Dietary Fats results in increased cholesterol biosynthetic process], in Plasma (PMID 28987369)
- Fish Oils inhibits the reaction [Dietary Fats results in increased cholesterol biosynthetic process], in Liver (PMID 28987369)
- Fish Oils inhibits the reaction [[Ozone affects cholesterol metabolic process] which results in increased abundance of Cholesterol, LDL], in Serum (PMID 33217375)
- [Ozone co-treated with Fish Oils] affects cholesterol metabolic process, in Serum (PMID 33217375)
- [[Ozone co-treated with Fish Oils] affects cholesterol metabolic process] which results in decreased abundance of Cholesterol, HDL, in Serum (PMID 33217375)
- Fish Oils inhibits the reaction [[Nitroprusside results in increased detection of oxidative stress] which results in increased abundance of Lipid Peroxides], in Liver (PMID 25964379)
- Fish Oils results in decreased DNA modification, in Serum (PMID 28659405)
- [Fish Oils results in decreased DNA modification] which results in decreased abundance of 8-Hydroxy-2'-Deoxyguanosine, in Serum (PMID 28659405)
- [Polychlorinated Biphenyls co-treated with Dichlorodiphenyl Dichloroethylene co-treated with Dichlorodiphenyldichloroethane co-treated with DDT co-treated with Chlordan co-treated with nonachlor] inhibits the reaction [[Fish Oils results in decreased DNA modification] which results in decreased abundance of 8-Hydroxy-2'-Deoxyguanosine], in Serum (PMID 28659405)
- Fish Oils affects fatty acid metabolic process, in Serum (PMID 33217375)
- [Fish Oils affects fatty acid metabolic process] which results in increased abundance of Fatty Acids, in Serum (PMID 33217375)
- [Fish Oils affects fatty acid metabolic process] which results in increased abundance of Fatty Acids, Omega-3, in Serum (PMID 33217375)
- [Ozone co-treated with Fish Oils] affects fatty acid metabolic process, in Serum (PMID 33217375)
- [[Ozone co-treated with Fish Oils] affects fatty acid metabolic process] which results in increased abundance of Fatty Acids, in Serum (PMID 33217375)
- Fish Oils affects feeding behavior (PMID 33217375)
- Fish Oils inhibits the reaction [[Nitroprusside affects glucose metabolic process] which results in decreased abundance of Glucose], in Liver (PMID 25964379)
- Fish Oils inhibits the reaction [Carbon Tetrachloride results in decreased glutathione biosynthetic process], in Liver (PMID 24144775)
- olmesartan inhibits the reaction [Fish Oils inhibits the reaction [Carbon Tetrachloride results in decreased glutathione biosynthetic process]], in Liver (PMID 24144775)
- [Fish Oils co-treated with Resveratrol] inhibits the reaction [Dietary Fats results in decreased glutathione peroxidase activity], in Aorta (PMID 23551926)
- [Fish Oils co-treated with Resveratrol] inhibits the reaction [Dietary Fats results in decreased glutathione peroxidase activity], in Myocardium (PMID 23551926)
- Fish Oils inhibits the reaction [Dietary Fats results in decreased glutathione peroxidase activity], in Myocardium (PMID 23551926)
- Fish Oils inhibits the reaction [Dietary Fats results in decreased glutathione peroxidase activity], in Aorta (PMID 23551926)
- Fish Oils inhibits the reaction [Formaldehyde results in decreased glutathione peroxidase activity], in Placenta (PMID 39142364)
- Fish Oils inhibits the reaction [Nitroprusside results in decreased glutathione peroxidase activity], in Liver (PMID 25964379)
- Fish Oils inhibits the reaction [Nitroprusside results in increased hexokinase activity], in Liver (PMID 25964379)
- Fish Oils inhibits the reaction [Nitroprusside results in increased lactate dehydrogenase activity], in Liver (PMID 25964379)
- Fish Oils inhibits the reaction [Nitroprusside results in increased L-aspartate:2-oxoglutarate aminotransferase activity], in Serum (PMID 25964379)
- Fish Oils inhibits the reaction [[Formaldehyde results in increased lipid oxidation] which results in increased abundance of Malondialdehyde], in Placenta (PMID 39142364)
- Fish Oils inhibits the reaction [Nitroprusside results in decreased malate dehydrogenase activity], in Liver (PMID 25964379)
- [Fish Oils co-treated with Risperidone] inhibits the reaction [Hydrogen Peroxide results in increased membrane lipid catabolic process], in PC12 Cells (PMID 20574816)
- Fish Oils inhibits the reaction [Hydrogen Peroxide results in increased membrane lipid catabolic process], in PC12 Cells (PMID 20574816)
- Fish Oils inhibits the reaction [Reserpine results in increased membrane lipid catabolic process], in Cerebral Cortex (PMID 21161603)
- Fish Oils inhibits the reaction [Reserpine results in increased membrane lipid catabolic process], in Corpus Striatum (PMID 21161603)
- Fish Oils results in decreased positive regulation of epithelial cell proliferation, in Colon, Intestinal Mucosa (PMID 28659405)
- [Polychlorinated Biphenyls co-treated with Dichlorodiphenyl Dichloroethylene co-treated with Dichlorodiphenyldichloroethane co-treated with DDT co-treated with Chlordan co-treated with nonachlor] inhibits the reaction [Fish Oils results in decreased positive regulation of epithelial cell proliferation], in Colon, Intestinal Mucosa (PMID 28659405)
- Fish Oils inhibits the reaction [Ozone promotes the reaction [Phenylephrine results in increased positive regulation of vasoconstriction]], in Aorta (PMID 29329427)
- Fish Oils inhibits the reaction [[Nitroprusside affects reactive nitrogen species metabolic process] which results in increased abundance of Nitrites], in Liver (PMID 25964379)
- [[Polychlorinated Biphenyls co-treated with Dichlorodiphenyl Dichloroethylene co-treated with Dichlorodiphenyldichloroethane co-treated with DDT co-treated with Chlordan co-treated with nonachlor] results in decreased response to lipid] which results in decreased susceptibility to Fish Oils, in Colon, Intestinal Mucosa (PMID 28659405)
- [Fish Oils co-treated with Risperidone] inhibits the reaction [Hydrogen Peroxide results in increased response to oxidative stress], in PC12 Cells (PMID 20574816)
- Fish Oils inhibits the reaction [Hydrogen Peroxide results in increased response to oxidative stress], in PC12 Cells (PMID 20574816)
- Fish Oils inhibits the reaction [Dietary Fats results in increased superoxide anion generation], in Myocardium (PMID 23551926)
- Fish Oils inhibits the reaction [Dietary Fats results in increased superoxide anion generation], in Aorta (PMID 23551926)
- [Resveratrol co-treated with Fish Oils] inhibits the reaction [Dietary Fats results in increased superoxide anion generation], in Aorta (PMID 23551926)
- [Resveratrol co-treated with Fish Oils] inhibits the reaction [Dietary Fats results in increased superoxide anion generation], in Myocardium (PMID 23551926)
- [Fish Oils co-treated with Resveratrol] inhibits the reaction [Dietary Fats results in decreased superoxide dismutase activity], in Myocardium (PMID 23551926)
- [Fish Oils co-treated with Resveratrol] inhibits the reaction [Dietary Fats results in decreased superoxide dismutase activity], in Aorta (PMID 23551926)
- Fish Oils inhibits the reaction [Carbon Tetrachloride results in decreased superoxide dismutase activity], in Liver (PMID 24144775)
- Fish Oils inhibits the reaction [Dietary Fats results in decreased superoxide dismutase activity], in Myocardium (PMID 23551926)
- Fish Oils inhibits the reaction [Dietary Fats results in decreased superoxide dismutase activity], in Aorta (PMID 23551926)
- Fish Oils inhibits the reaction [Formaldehyde results in decreased superoxide dismutase activity], in Placenta (PMID 39142364)
- Fish Oils inhibits the reaction [Nitroprusside results in decreased superoxide dismutase activity], in Liver (PMID 25964379)
- olmesartan inhibits the reaction [Fish Oils inhibits the reaction [Carbon Tetrachloride results in decreased superoxide dismutase activity]], in Liver (PMID 24144775)
- [Chitosan co-treated with Fish Oils] promotes the reaction [Dietary Fats results in decreased triglyceride biosynthetic process], in Plasma (PMID 28987369)
- [Fish Oils co-treated with Chitosan] inhibits the reaction [Dietary Fats results in decreased triglyceride biosynthetic process], in Liver (PMID 28987369)
- Fish Oils inhibits the reaction [Dietary Fats results in decreased triglyceride biosynthetic process], in Liver (PMID 28987369)
- Fish Oils promotes the reaction [Dietary Fats results in decreased triglyceride biosynthetic process], in Plasma (PMID 28987369)
- Fish Oils affects triglyceride metabolic process, in Serum (PMID 33217375)
- [Fish Oils affects triglyceride metabolic process] which results in decreased abundance of Triglycerides, in Serum (PMID 33217375)
